# S-adenosyl-L-methionine:tRNA guanine N2-methyltransferase
KEGG reaction R00598
Also called: S-adenosyl-L-methionine:tRNA (guanine-N2-)-methyltransferase

Equation:
S-Adenosyl-L-methionine + tRNA guanine <=> S-Adenosyl-L-homocysteine + tRNA containing N2-methylguanine

Compounds:
  S-Adenosyl-L-methionine (C00019, C15H22N6O5S)
  S-Adenosyl-L-homocysteine (C00021, C14H20N6O5S)
  tRNA guanine (C01977, C10H14N5O8P(C5H8O6PR)n(C5H8O6PR)n)
  tRNA containing N2-methylguanine (C04158, C11H16N5O8P(C5H8O6PR)n(C5H8O6PR)n)

Substrate-product pairs:
  S-Adenosyl-L-methionine / S-Adenosyl-L-homocysteine (RC00003)
  tRNA guanine / tRNA containing N2-methylguanine (RC00335)
